2-Deoxy-D-ribose 1-phosphate (Homo sapiens): relations recorded in INOH
Pathway Commons derived these pairs by rule from the database's reactions. Any PMIDs belong to those reactions, and may not test the pair. Where INOH names a whole class, such as kinases, every member is listed, tested or not.

2-Deoxy-D-ribose 1-phosphate is produced from Orthophosphate.